Automatic matches of the figure's words to Homo sapiens gene names (unchecked): ENPP3, MMD, MX1, WDTC1, GATA3

Caption: The proposed methanogenesis pathway in ISO4-H5 growing with hydrogen and methanol, mono-, di-, tri-methylamine, or methyl-3-methylthiopropionate. Two methyl groups are needed from the methyl donors for every two methane formed. Methyl groups from methanol (MeOH), monomethylamine (MMA), dimethylamine (DMA), trimethylamine (TMA) and methyl-3-methylthiopropionate (M3MTP) are transferred onto methyl-binding corrinoid proteins CH3-MtaC, CH3-MtmC, CH3-MtbC, CH3-MttC and CH3-MtsB by specific corrinoid methyl transferases MtaB, MtmB, MtbB, MttB and MtsA respectively. The methyl groups are then transferred from the corrinoid proteins to CoM by CoM methyltransferase MtaA, MtmA, and bifunctional MtsA. Methyl-CoM is reduced to methane by the methyl coenzyme M reductase Mrt complex with cofactor HS-CoB. Heterodisulfide reductase complex Hdr and hydrogenase complex Mvh couple electron bifurcation to cofactor regeneration, and are coupled to the Fpo-like complex to generate a membrane potential for ATP production. The H+ (or Na+) ratio to ATP is not known, and the reconstruction of the pathway is based on the schemes proposed by Lang et al. []. The presence or absence of each gene or the complete pathway for coenzyme M synthesis, in members of Methanomassiliicoccales is highlighted by colored circles; a white circle indicates absence in a genome. The fpoF and fpoO genes that are not found in members of Methanomassiliicoccales but exist in M. barkeri are represented by dotted red circles in the Fpo-like complex
Paper: The complete genome sequence of the methanogenic archaeon ISO4-H5 provides insights into the methylotrophic lifestyle of a ruminal representative of the Methanomassiliicoccales. Yang Li, et al. Stand Genomic Sci. 2016;11(1):59. PMC5011839, F5
Pathway figure: The proposed methanogenesis pathway in ISO4-H5 growing with hydrogen and methanol, mono-, di-, tri-methylamine, or methyl-3-methylthiopropionate
